Organism: Homo sapiens
Source: CORUM
Cell line: in vitro
Purification: far western blotting; enzyme linked immunosorbent assay
Reference: PMID 11279011

Subunits (3):
- MMP9 (matrix metallopeptidase 9): Matrix metalloproteinase-9
- LRP1 (LDL receptor related protein 1): Prolow-density lipoprotein receptor-related protein 1
- TIMP1 (TIMP metallopeptidase inhibitor 1): Metalloproteinase inhibitor 1

Complex: LRP1-MMP9-TIMP1 complex
LRP is a functional receptor for MMP-9 and suggest a major role for LRP in modulating remodeling of the extracellular matrix by regulating extracellular proteinase activity. The MMP-9/TIMP-1 complex binds to LRP with high affinity.
Functions: receptor-mediated endocytosis; extracellular matrix organization; enzyme regulator activity; regulation of catalytic activity
